CLEC11A (C-type lectin domain family 11, member A)
Signalling relations curated in SPIKE. Organism: Homo sapiens.

Interacts with: CAVIN2 (IP) [PMID 19722192]